Curated chemical-gene interactions, Comparative Toxicogenomics Database
Organism: Bos taurus

Interactions in context:
- the compound binds to and results in increased stability of ALB protein modified form (PMID 11770154)

Compound: Ethylmercury Compounds (MeSH D005035)
